LUM: pathway-derived functional interactions
Reactome functional interaction network. Organism: Homo sapiens.

- LUM is acted on by [catalysis] B3GNT2, B3GNT3, B3GNT4, B3GNT7, B4GALT1, B4GALT2, B4GALT3, B4GALT4, B4GALT5, B4GALT6, B4GAT1, CHST1, CHST2, CHST5, CHST6, ST3GAL1, ST3GAL2, ST3GAL3, ST3GAL4, ST3GAL6.
- LUM is functionally linked, without direction, to [same complex, shared input] ITGA2, ITGB1.